2 D-maltotetraose = alpha-isomaltosyl-(1->4)-D-maltotriose + D-maltotriose
Rhea reaction RHEA:70179

Participants:
- 2 x D-maltotetraose [α-D-Glcp-(1→4)-α-D-Glcp-(1→4)-α-D-Glcp-(1→4)-D-Glcp]: CHEBI:143180; formula C24H42O21, charge 0; SMILES OC[C@H]1O[C@H](O[C@H]2[C@H](O)[C@@H](O)[C@@H](O[C@H]3[C@H](O)[C@@H](O)[C@@H](O[C@H]4[C@H](O)[C@@H](O)C(O)O[C@@H]4CO)O[C@@H]3CO)O[C@@H]2CO)[C@H](O)[C@@H](O)[C@@H]1O
- alpha-isomaltosyl-(1->4)-D-maltotriose [α-D-Glcp-(1→6)-α-D-Glcp-(1→4)-α-D-Glcp-(1→4)-α-D-Glcp-(1→4)-D-Glcp]: CHEBI:186601; formula C30H52O26, charge 0; SMILES OC[C@H]1O[C@H](OC[C@H]2O[C@H](O[C@H]3[C@H](O)[C@@H](O)[C@@H](O[C@H]4[C@H](O)[C@@H](O)[C@@H](O[C@H]5[C@H](O)[C@@H](O)C(O)O[C@@H]5CO)O[C@@H]4CO)O[C@@H]3CO)[C@H](O)[C@@H](O)[C@@H]2O)[C@H](O)[C@@H](O)[C@@H]1O
- D-maltotriose [α-D-Glcp-(1→4)-α-D-Glcp-(1→4)-D-Glcp]: CHEBI:140999; formula C18H32O16, charge 0; SMILES OC[C@H]1O[C@H](O[C@H]2[C@H](O)[C@@H](O)[C@@H](O[C@H]3[C@H](O)[C@@H](O)C(O)O[C@@H]3CO)O[C@@H]2CO)[C@H](O)[C@@H](O)[C@@H]1O
Reaction SMILES (left to right): OC[C@H]1O[C@H](O[C@H]2[C@H](O)[C@@H](O)[C@@H](O[C@H]3[C@H](O)[C@@H](O)[C@@H](O[C@H]4[C@H](O)[C@@H](O)C(O)O[C@@H]4CO)O[C@@H]3CO)O[C@@H]2CO)[C@H](O)[C@@H](O)[C@@H]1O.OC[C@H]1O[C@H](O[C@H]2[C@H](O)[C@@H](O)[C@@H](O[C@H]3[C@H](O)[C@@H](O)[C@@H](O[C@H]4[C@H](O)[C@@H](O)C(O)O[C@@H]4CO)O[C@@H]3CO)O[C@@H]2CO)[C@H](O)[C@@H](O)[C@@H]1O>>OC[C@H]1O[C@H](OC[C@H]2O[C@H](O[C@H]3[C@H](O)[C@@H](O)[C@@H](O[C@H]4[C@H](O)[C@@H](O)[C@@H](O[C@H]5[C@H](O)[C@@H](O)C(O)O[C@@H]5CO)O[C@@H]4CO)O[C@@H]3CO)[C@H](O)[C@@H](O)[C@@H]2O)[C@H](O)[C@@H](O)[C@@H]1O.OC[C@H]1O[C@H](O[C@H]2[C@H](O)[C@@H](O)[C@@H](O[C@H]3[C@H](O)[C@@H](O)C(O)O[C@@H]3CO)O[C@@H]2CO)[C@H](O)[C@@H](O)[C@@H]1O
Status: approved, chemically balanced.
Cross-references: MetaCyc RXN-22634

Enzymes curated in Swiss-Prot (1 proteins, 1 organisms):
- Sporosarcina globispora (Bacillus globisporus): ctsZ, 1,6-alpha-glucosyltransferase (Q8RQU9; physiological direction left-to-right; experimental; PMID:12400677)

Literature: PMID:14553982, PMID:12400677
